Galactose (part 2 of 2)
Mus musculus, Comparative Toxicogenomics Database, MeSH D005690

- scoparone inhibits the reaction [[Galactose co-treated with lipopolysaccharide, Escherichia coli O111 B4] results in increased expression of TNF protein] (PMID 23535186)
- [Lipopolysaccharides co-treated with Galactose] results in increased expression of TNFAIP3 protein (PMID 34416243)

Effects on cell and tissue processes:
- Galactose results in decreased adult locomotory behavior (PMID 28974442)
- Lycopene inhibits the reaction [Galactose results in decreased adult locomotory behavior] (PMID 28974442)
- Galactose results in increased aging, in Organ of Corti, Cell Line, Transformed (PMID 36792013)
- [Galactose results in increased aging] which affects the localization of TFEB protein, in Organ of Corti, Cell Line, Transformed (PMID 36792013)
- Galactose results in increased apoptotic process, in Brain (PMID 23795773)
- Pioglitazone inhibits the reaction [Galactose results in increased apoptotic process], in Brain (PMID 23795773)
- astragalin inhibits the reaction [[Galactose co-treated with Aluminum Chloride] results in increased astrocyte activation], in Astrocytes (PMID 35537655)
- astragalin inhibits the reaction [[Galactose co-treated with Aluminum Chloride] results in increased astrocyte activation], in CA1 Region, Hippocampal (PMID 35537655)
- astragalin inhibits the reaction [[Galactose co-treated with Aluminum Chloride] results in increased astrocyte activation], in Dentate Gyrus (PMID 35537655)
- astragalin inhibits the reaction [[Galactose co-treated with Aluminum Chloride] results in increased astrocyte activation], in Prefrontal Cortex (PMID 35537655)
- [Galactose co-treated with Aluminum Chloride] results in increased astrocyte activation, in CA1 Region, Hippocampal (PMID 35537655)
- [Galactose co-treated with Aluminum Chloride] results in increased astrocyte activation, in Dentate Gyrus (PMID 35537655)
- [Galactose co-treated with Aluminum Chloride] results in increased astrocyte activation, in Prefrontal Cortex (PMID 35537655)
- astragalin inhibits the reaction [[Galactose co-treated with Aluminum Chloride] results in increased beta-galactosidase activity], in Brain (PMID 35537655)
- Estradiol inhibits the reaction [[Galactose co-treated with Aluminum Chloride] results in increased beta-galactosidase activity], in Brain (PMID 35537655)
- [Galactose co-treated with Aluminum Chloride] results in increased beta-galactosidase activity, in Brain (PMID 35537655)
- [Galactose co-treated with Ethanol] results in increased cell death, in Hippocampus, Neurons (PMID 33516661)
- Galactose results in increased cell death, in Hippocampus, Neurons (PMID 33516661)
- (1E,4E)-1,5-bis(2-methoxyphenyl)penta-1,4-dien-3-one inhibits the reaction [Galactose results in decreased cellular metabolic process], in Organ of Corti, Cell Line, Transformed (PMID 36792013)
- Chloroquine inhibits the reaction [(1E,4E)-1,5-bis(2-methoxyphenyl)penta-1,4-dien-3-one inhibits the reaction [Galactose results in decreased cellular metabolic process]], in Organ of Corti, Cell Line, Transformed (PMID 36792013)
- Galactose promotes the reaction [[OGG1 protein affects the susceptibility to Antimycin A] which affects cellular metabolic process], in Embryo, Mammalian, Fibroblasts, Cells, Cultured (PMID 32585298)
- Galactose results in decreased cellular metabolic process, in Organ of Corti, Cell Line, Transformed (PMID 36792013)
- Ethanol promotes the reaction [Galactose results in decreased cognition] (PMID 33516661)
- Galactose results in decreased cognition (PMID 33516661)
- albicanol inhibits the reaction [[Galactose results in increased detection of oxidative stress] which results in increased abundance of Malondialdehyde], in Serum (PMID 33761044)
- albicanol inhibits the reaction [[Galactose results in increased detection of oxidative stress] which results in increased abundance of Reactive Oxygen Species], in Serum (PMID 33761044)
- Galactose results in increased detection of oxidative stress, in Serum (PMID 33761044)
- [Galactose results in increased detection of oxidative stress] which results in increased abundance of Malondialdehyde, in Serum (PMID 33761044)
- [Galactose results in increased detection of oxidative stress] which results in increased abundance of Reactive Oxygen Species, in Serum (PMID 33761044)
- Galactose results in decreased glutathione biosynthetic process, in Serum (PMID 28974442)
- Galactose results in decreased glutathione biosynthetic process, in Hippocampus (PMID 28974442)
- Lycopene inhibits the reaction [Galactose results in decreased glutathione biosynthetic process], in Serum (PMID 28974442)
- Lycopene inhibits the reaction [Galactose results in decreased glutathione biosynthetic process], in Hippocampus (PMID 28974442)
- [Ethanol co-treated with Galactose] affects glutathione metabolic process, in Brain (PMID 33516661)
- [[Ethanol co-treated with Galactose] affects glutathione metabolic process] which results in decreased abundance of Glutathione, in Brain (PMID 33516661)
- Galactose affects glutathione metabolic process, in Brain (PMID 33516661)
- Galactose affects glutathione metabolic process, in Serum (PMID 33516661)
- [Galactose affects glutathione metabolic process] which results in decreased abundance of Glutathione, in Brain (PMID 33516661)
- [Galactose affects glutathione metabolic process] which results in decreased abundance of Glutathione, in Serum (PMID 33516661)
- albicanol inhibits the reaction [Galactose results in decreased glutathione peroxidase activity], in Serum (PMID 33761044)
- Galactose results in decreased glutathione peroxidase activity, in Serum (PMID 28974442, 33761044)
- Lycopene inhibits the reaction [Galactose results in decreased glutathione peroxidase activity], in Serum (PMID 28974442)
- [Ethanol co-treated with Galactose] affects hydrogen peroxide metabolic process, in Serum (PMID 33516661)
- [[Ethanol co-treated with Galactose] affects hydrogen peroxide metabolic process] which results in increased abundance of Hydrogen Peroxide, in Serum (PMID 33516661)
- Galactose affects hydrogen peroxide metabolic process, in Serum (PMID 33516661)
- Galactose affects hydrogen peroxide metabolic process, in Brain (PMID 33516661)
- [Galactose affects hydrogen peroxide metabolic process] which results in increased abundance of Hydrogen Peroxide, in Serum (PMID 33516661)
- [Galactose affects hydrogen peroxide metabolic process] which results in increased abundance of Hydrogen Peroxide, in Brain (PMID 33516661)
- [lipopolysaccharide, Escherichia coli O111 B4 co-treated with Galactose] affects I-kappaB kinase/NF-kappaB signaling (PMID 23535186)
- scoparone inhibits the reaction [[Galactose co-treated with lipopolysaccharide, Escherichia coli O111 B4] affects I-kappaB kinase/NF-kappaB signaling] (PMID 23535186)
- astragalin inhibits the reaction [[Galactose co-treated with Aluminum Chloride] results in increased inflammatory response] (PMID 35537655)
- [Galactose co-treated with Aluminum Chloride] results in increased inflammatory response (PMID 35537655)
- albicanol inhibits the reaction [Galactose affects learning] (PMID 33761044)
- astragalin inhibits the reaction [[Galactose co-treated with Aluminum Chloride] results in decreased learning] (PMID 35537655)
- Galactose affects learning (PMID 33761044)
- [Galactose co-treated with Aluminum Chloride] results in decreased learning (PMID 35537655)
- Galactose results in decreased learning or memory, in Brain (PMID 36638877)
- theaflavin-3,3'-digallate inhibits the reaction [Galactose results in decreased learning or memory], in Brain (PMID 36638877)
- astragalin inhibits the reaction [[Galactose co-treated with Aluminum Chloride] results in increased leukocyte migration involved in inflammatory response], in Liver (PMID 35537655)
- astragalin inhibits the reaction [[Galactose co-treated with Aluminum Chloride] results in increased leukocyte migration involved in inflammatory response], in Intestine, Small (PMID 35537655)
- Estradiol inhibits the reaction [[Galactose co-treated with Aluminum Chloride] results in increased leukocyte migration involved in inflammatory response], in Liver (PMID 35537655)
- Estradiol inhibits the reaction [[Galactose co-treated with Aluminum Chloride] results in increased leukocyte migration involved in inflammatory response], in Intestine, Small (PMID 35537655)
- [Galactose co-treated with Aluminum Chloride] results in increased leukocyte migration involved in inflammatory response, in Liver (PMID 35537655)
- [Galactose co-treated with Aluminum Chloride] results in increased leukocyte migration involved in inflammatory response, in Intestine, Small (PMID 35537655)
- astragalin inhibits the reaction [[[Galactose co-treated with Aluminum Chloride] affects lipid catabolic process] which results in increased abundance of Malondialdehyde], in Serum (PMID 35537655)
- astragalin inhibits the reaction [[[Galactose co-treated with Aluminum Chloride] affects lipid catabolic process] which results in increased abundance of Malondialdehyde], in Brain (PMID 35537655)
- astragalin inhibits the reaction [[[Galactose co-treated with Aluminum Chloride] affects lipid catabolic process] which results in increased abundance of Malondialdehyde], in Liver (PMID 35537655)
- Estradiol inhibits the reaction [[[Galactose co-treated with Aluminum Chloride] affects lipid catabolic process] which results in increased abundance of Malondialdehyde], in Serum (PMID 35537655)
- Estradiol inhibits the reaction [[[Galactose co-treated with Aluminum Chloride] affects lipid catabolic process] which results in increased abundance of Malondialdehyde], in Brain (PMID 35537655)
- Estradiol inhibits the reaction [[[Galactose co-treated with Aluminum Chloride] affects lipid catabolic process] which results in increased abundance of Malondialdehyde], in Liver (PMID 35537655)
- [Ethanol co-treated with Galactose] affects lipid catabolic process, in Brain (PMID 33516661)
- [[Ethanol co-treated with Galactose] affects lipid catabolic process] which results in increased abundance of Malondialdehyde, in Brain (PMID 33516661)
- Ethanol promotes the reaction [[Galactose affects lipid catabolic process] which results in increased abundance of Malondialdehyde], in Serum (PMID 33516661)
- Galactose affects lipid catabolic process, in Serum (PMID 33516661)
- Galactose affects lipid catabolic process, in Brain (PMID 33516661)
- [Galactose affects lipid catabolic process] which results in increased abundance of Malondialdehyde, in Serum (PMID 33516661)
- [Galactose affects lipid catabolic process] which results in increased abundance of Malondialdehyde, in Brain (PMID 33516661)
- [Galactose co-treated with Aluminum Chloride] affects lipid catabolic process, in Serum (PMID 35537655)
- [Galactose co-treated with Aluminum Chloride] affects lipid catabolic process, in Brain (PMID 35537655)
- [Galactose co-treated with Aluminum Chloride] affects lipid catabolic process, in Liver (PMID 35537655)
- [[Galactose co-treated with Aluminum Chloride] affects lipid catabolic process] which results in increased abundance of Malondialdehyde, in Serum (PMID 35537655)
- [[Galactose co-treated with Aluminum Chloride] affects lipid catabolic process] which results in increased abundance of Malondialdehyde, in Brain (PMID 35537655)
- [[Galactose co-treated with Aluminum Chloride] affects lipid catabolic process] which results in increased abundance of Malondialdehyde, in Liver (PMID 35537655)
- Galactose results in increased lipid catabolic process, in Serum (PMID 28974442)
- Galactose results in increased lipid catabolic process, in Hippocampus (PMID 28974442)
- Lycopene inhibits the reaction [Galactose results in increased lipid catabolic process], in Serum (PMID 28974442)
- Lycopene inhibits the reaction [Galactose results in increased lipid catabolic process], in Hippocampus (PMID 28974442)
- Ethanol promotes the reaction [Galactose results in decreased maintenance of blood-brain barrier], in Brain (PMID 33516661)
- Galactose results in decreased maintenance of blood-brain barrier, in Brain (PMID 33516661)
- albicanol inhibits the reaction [Galactose affects memory] (PMID 33761044)
- astragalin inhibits the reaction [[Galactose co-treated with Aluminum Chloride] results in decreased memory] (PMID 35537655)
- Galactose affects memory (PMID 33761044)
- [Galactose co-treated with Aluminum Chloride] results in decreased memory (PMID 35537655)
- Galactose results in decreased memory, in Brain (PMID 36878094)
- gentiopicroside analog inhibits the reaction [Galactose results in decreased memory], in Brain (PMID 36878094)
- astragalin inhibits the reaction [[Galactose co-treated with Aluminum Chloride] results in increased microglial cell activation], in Microglia (PMID 35537655)
- astragalin inhibits the reaction [[Galactose co-treated with Aluminum Chloride] results in increased microglial cell activation], in CA1 Region, Hippocampal (PMID 35537655)
- astragalin inhibits the reaction [[Galactose co-treated with Aluminum Chloride] results in increased microglial cell activation], in Dentate Gyrus (PMID 35537655)
- astragalin inhibits the reaction [[Galactose co-treated with Aluminum Chloride] results in increased microglial cell activation], in Prefrontal Cortex (PMID 35537655)
- [Galactose co-treated with Aluminum Chloride] results in increased microglial cell activation, in CA1 Region, Hippocampal (PMID 35537655)
- [Galactose co-treated with Aluminum Chloride] results in increased microglial cell activation, in Dentate Gyrus (PMID 35537655)
- [Galactose co-treated with Aluminum Chloride] results in increased microglial cell activation, in Prefrontal Cortex (PMID 35537655)
- Galactose results in increased multicellular organism aging (PMID 33761044)
- [Galactose co-treated with lipopolysaccharide, Escherichia coli O111 B4] affects MyD88-dependent toll-like receptor signaling pathway, in Liver (PMID 23535186)
- scoparone inhibits the reaction [[Galactose co-treated with lipopolysaccharide, Escherichia coli O111 B4] affects MyD88-dependent toll-like receptor signaling pathway], in Liver (PMID 23535186)
- [Galactose results in increased negative regulation of catalase activity] which results in decreased activity of CAT protein, in Liver (PMID 31431007)
- torularhodin inhibits the reaction [[Galactose results in increased negative regulation of catalase activity] which results in decreased activity of CAT protein], in Liver (PMID 31431007)
- Galactose results in increased negative regulation of superoxide dismutase activity, in Liver (PMID 31431007)
- torularhodin inhibits the reaction [Galactose results in increased negative regulation of superoxide dismutase activity], in Liver (PMID 31431007)
- [Galactose co-treated with lipopolysaccharide, Escherichia coli O111 B4] affects p38MAPK cascade (PMID 23535186)
- scoparone inhibits the reaction [[Galactose co-treated with lipopolysaccharide, Escherichia coli O111 B4] affects p38MAPK cascade] (PMID 23535186)
- Galactose affects positive regulation of cellular response to oxidative stress, in Brain (PMID 23796539)
- Oligopeptides inhibits the reaction [Galactose affects positive regulation of cellular response to oxidative stress], in Brain (PMID 23796539)
- catalpol inhibits the reaction [Galactose affects positive regulation of cytokine production involved in inflammatory response] (PMID 23612000)
- Galactose affects positive regulation of cytokine production involved in inflammatory response (PMID 23612000)
- [lipopolysaccharide, Escherichia coli O111 B4 co-treated with Galactose] affects positive regulation of interferon-beta production (PMID 23535186)
- scoparone inhibits the reaction [[lipopolysaccharide, Escherichia coli O111 B4 co-treated with Galactose] affects positive regulation of interferon-beta production] (PMID 23535186)
- [Galactose co-treated with lipopolysaccharide, Escherichia coli O111 B4] affects positive regulation of interleukin-6 production, in Serum (PMID 23535186)
- scoparone inhibits the reaction [[Galactose co-treated with lipopolysaccharide, Escherichia coli O111 B4] affects positive regulation of interleukin-6 production], in Serum (PMID 23535186)
- Donepezil inhibits the reaction [Galactose results in increased positive regulation of microglial cell activation], in Brain, Cerebral Cortex (PMID 36878094)
- Galactose results in increased positive regulation of microglial cell activation, in Brain, Cerebral Cortex (PMID 36878094)
- gentiopicroside analog inhibits the reaction [Galactose results in increased positive regulation of microglial cell activation], in Brain, Cerebral Cortex (PMID 36878094)
- Galactose affects positive regulation of nitric oxide biosynthetic process, in Brain (PMID 23796539)
- Oligopeptides inhibits the reaction [Galactose affects positive regulation of nitric oxide biosynthetic process], in Brain (PMID 23796539)
- Galactose affects positive regulation of nitric-oxide synthase activity, in Brain (PMID 23796539)
- Oligopeptides inhibits the reaction [Galactose affects positive regulation of nitric-oxide synthase activity], in Brain (PMID 23796539)
- [Galactose co-treated with lipopolysaccharide, Escherichia coli O111 B4] affects positive regulation of tumor necrosis factor production, in Serum (PMID 23535186)
- scoparone inhibits the reaction [[Galactose co-treated with lipopolysaccharide, Escherichia coli O111 B4] affects positive regulation of tumor necrosis factor production], in Serum (PMID 23535186)
- [Lipopolysaccharides co-treated with Galactose] affects reactive oxygen species metabolic process, in Liver (PMID 34416243)
- [[Lipopolysaccharides co-treated with Galactose] affects reactive oxygen species metabolic process] which results in increased abundance of Reactive Oxygen Species, in Liver (PMID 34416243)
- RNF31 protein affects the reaction [[[Lipopolysaccharides co-treated with Galactose] affects reactive oxygen species metabolic process] which results in increased abundance of Reactive Oxygen Species], in Liver (PMID 34416243)
- [lipopolysaccharide, Escherichia coli O111 B4 co-treated with Galactose] affects regulation of JUN kinase activity (PMID 23535186)
- scoparone inhibits the reaction [[Galactose co-treated with lipopolysaccharide, Escherichia coli O111 B4] affects regulation of JUN kinase activity] (PMID 23535186)
- Galactose results in decreased short-term memory (PMID 28974442)
- Lycopene inhibits the reaction [Galactose results in decreased short-term memory] (PMID 28974442)
- albicanol inhibits the reaction [Galactose results in decreased superoxide dismutase activity], in Serum (PMID 33761044)
- Ethanol inhibits the reaction [Galactose results in decreased superoxide dismutase activity], in Serum (PMID 33516661)
- Galactose results in decreased superoxide dismutase activity, in Brain (PMID 33516661)
- Galactose results in decreased superoxide dismutase activity, in Serum (PMID 28974442, 33516661, 33761044)
- Lycopene inhibits the reaction [Galactose results in decreased superoxide dismutase activity], in Serum (PMID 28974442)
- [Galactose co-treated with lipopolysaccharide, Escherichia coli O111 B4] affects TRIF-dependent toll-like receptor signaling pathway, in Liver (PMID 23535186)
- scoparone inhibits the reaction [[Galactose co-treated with lipopolysaccharide, Escherichia coli O111 B4] affects TRIF-dependent toll-like receptor signaling pathway], in Liver (PMID 23535186)
